PTCD3 (Pentatricopeptide repeat domain 3)
Signalling relations curated in SPIKE. Organism: Homo sapiens.

Interacts with: RFXANK (Y2H) [PMID 17145710, 17353931]; MRPS15 [PMID 19427859]; LUC7L2 (Y2H) [PMID 16169070, 17145710]; TBPL1 (Y2H) [PMID 16169070, 17145710]; IFITM2 (Y2H) [PMID 16169070, 17145710]; ATF4 (Y2H) [PMID 16189514, 17145710]